Organism: Helicobacter pylori (strain J99 / ATCC 700824) (Campylobacter pylori J99)

Sub-pathway: (S)-dihydroorotate from bicarbonate
Step 1 of 3: Carbamoyl phosphate synthase small chain, gene carA (jhp_1158), UniProt Q9ZJY9, EC 6.3.5.5
  hydrogencarbonate + L-glutamine + 2 ATP + H2O = carbamoyl phosphate + L-glutamate + 2 ADP + phosphate + 2 H(+) [RHEA:18633]
  L-glutamine + H2O = L-glutamate + NH4(+) [RHEA:15889]
  Evidence for the pathway: by sequence model
Step 1 of 3: Carbamoyl phosphate synthase large chain, gene carB (jhp_0853), UniProt Q9ZKT2, EC 6.3.4.16, 6.3.5.5
  hydrogencarbonate + L-glutamine + 2 ATP + H2O = carbamoyl phosphate + L-glutamate + 2 ADP + phosphate + 2 H(+) [RHEA:18633]
  hydrogencarbonate + NH4(+) + 2 ATP = carbamoyl phosphate + 2 ADP + phosphate + 2 H(+) [RHEA:18029]
  Cofactors: Mg(2+), Mn(2+)
  Evidence for the pathway: by sequence model
Step 2 of 3: Aspartate carbamoyltransferase catalytic subunit, gene pyrB (jhp_0341), UniProt Q9ZM81, EC 2.1.3.2
  carbamoyl phosphate + L-aspartate = N-carbamoyl-L-aspartate + phosphate + H(+) [RHEA:20013]
  Evidence for the pathway: by sequence model
Step 3 of 3: Dihydroorotase, gene pyrC (jhp_0528), UniProt Q9ZLQ0, EC 3.5.2.3
  (S)-dihydroorotate + H2O = N-carbamoyl-L-aspartate + H(+) [RHEA:24296]
  Cofactors: Zn(2+)
  Evidence for the pathway: by sequence model

Sub-pathway: orotate from (S)-dihydroorotate (quinone route)
Step 1 of 1: Dihydroorotate dehydrogenase (quinone), gene pyrD (jhp_0412), UniProt Q9ZM11, EC 1.3.5.2
  (S)-dihydroorotate + a quinone = orotate + a quinol [RHEA:30187]
  Cofactors: FMN
  Location: Cell membrane; Peripheral membrane protein

Sub-pathway: UMP from orotate
Step 1 of 2: Orotate phosphoribosyltransferase, gene pyrE (jhp_1178), UniProt Q9ZJX0, EC 2.4.2.10
  orotidine 5'-phosphate + diphosphate = orotate + 5-phospho-alpha-D-ribose 1-diphosphate [RHEA:10380]
  Cofactors: Mg(2+)
  Function: Catalyzes the transfer of a ribosyl phosphate group from 5-phosphoribose 1-diphosphate to orotate, leading to the formation of orotidine monophosphate (OMP).
  Evidence for the pathway: by sequence model
Step 2 of 2: Orotidine 5'-phosphate decarboxylase, gene pyrF (jhp_0005), UniProt Q9ZN53, EC 4.1.1.23
  orotidine 5'-phosphate + H(+) = UMP + CO2 [RHEA:11596]
  Function: Catalyzes the decarboxylation of orotidine 5'-monophosphate (OMP) to uridine 5'-monophosphate (UMP).
  Evidence for the pathway: by sequence model

Pathway: UMP biosynthesis via de novo pathway (pyrimidine metabolism) in Helicobacter pylori (strain J99 / ATCC 700824) (Campylobacter pylori J99).
